Relations between molecules in a Homo sapiens pathway from PathBank.
Pathway Commons derived these pairs by rule from the database's reactions. Any PMIDs belong to those reactions, and may not test the pair.

CYP2C19 catalyses a step that precedes the step catalysed by CYP2D6 [PMID 28478157, 31629065]; CYP3A4 [PMID 2271712, 9047321, 9714305, 16790556, 28478157, 31629065].
CYP2D6 catalyses a step that precedes the step catalysed by CYP2C19 [PMID 29285606]; CYP3A4 [PMID 15155557, 15988119, 21606622, 21915887, 23850985, 28478157 and 4 more].
CYP3A4 catalyses a step that precedes the step catalysed by CYP2C19 [PMID 15560889, 24016712]; CYP2D6 [PMID 24246759, 28478157, 31629065].
N-desmethylvenlafaxine is consumed under control of CYP2C19, CYP2D6.
O-desmethylvenlafaxine is consumed under control of CYP2C19, CYP3A4.
venlafaxine is consumed under control of CYP2C19, CYP2D6, CYP3A4.
N-desmethylvenlafaxine is used to produce N,O-didesmethylvenlafaxine, formaldehyde.
O-desmethylvenlafaxine is used to produce N,O-didesmethylvenlafaxine, O-Desmethylvenlafaxine glucuronide, formaldehyde.
N,O-didesmethylvenlafaxine is used to produce N,O-didesmethylvenlafaxine-glucuronide.
venlafaxine is used to produce N-desmethylvenlafaxine, O-desmethylvenlafaxine, formaldehyde.
CYP2C19 controls production of formaldehyde [PMID 15616152]; N,O-didesmethylvenlafaxine, N-desmethylvenlafaxine, O-desmethylvenlafaxine.
CYP2D6 controls production of N,O-didesmethylvenlafaxine, O-desmethylvenlafaxine, formaldehyde.
CYP3A4 controls production of formaldehyde [PMID 9586962]; N,O-didesmethylvenlafaxine, N-desmethylvenlafaxine.

Genes (3): CYP2C19, CYP2D6, CYP3A4
Small molecules (7): N,O-didesmethylvenlafaxine; N,O-didesmethylvenlafaxine-glucuronide; N-desmethylvenlafaxine; O-Desmethylvenlafaxine glucuronide; O-desmethylvenlafaxine; formaldehyde; venlafaxine

Pathway: Venlafaxine Metabolism Pathway